AC Test (PW124596)

Organism: Homo sapiens
Category: Metabolic

Proteins:
Carnitine O-acetyltransferase (CRAT, P43155)

Compounds and other labels in the diagram:
Docosanoyl-CoA; L-Carnitine